A lipid-related gene of Mus musculus (LIPID MAPS Proteome Database).

EC Number: 2.8.2.2
Catalytic Activity: 3'-phosphoadenylyl sulfate + an alcohol = adenosine 3',5'-bisphosphate + an alkyl sulfate.
Function: Sulfotransferase that utilizes 3'-phospho-5'-adenylyl sulfate (PAPS) as sulfonate donor to catalyze the sulfate conjugation of many hormones, neurotransmitters, drugs and xenobiotic compounds. Sulfonation increases the water solubility of most compounds, and therefore their renal excretion, but it can also result in bioactivation to form active metabolites. Sulfates hydroxysteroids such as dehydroepiandrosterone. Isoform 1 is required for production of cholesterol sulfate essential for normal skin development whereas isoform 2 produces pregnenolone sulfate, an essential neurosteroid during development of the central nervous system.
Similarity: Belongs to the sulfotransferase 1 family. {ECO:0000305}.
Subcellular Location: Cytoplasm {ECO:0000250}. Microsome {ECO:0000250}.
Tissue Specificity: Expressed at high levels in epididymis, intestine and uterus, and low levels in brain and hypothalamus. Isoform 2 is most prominent in the brain and spinal cord, with modest expression in the lung, skin and spleen. Isoform 1 is most prominently expressed in skin and small intestine, with modest expression in muscle and prostate. {ECO:0000269 PubMed:12639899, ECO:0000269 PubMed:9647753}.
KEGG pathways: Steroid hormone biosynthesis
GO function: alcohol sulfotransferase activity (IEA); steroid sulfotransferase activity (IEA); sulfotransferase activity (IDA)
GO process: steroid metabolic process (IEA); sulfate assimilation (IDA)
GO component: endoplasmic reticulum (IEA)
Domains: P-loop containing nucleoside triphosphate hydrolase; Sulfotransferase domain

Together, these records describe Sult2b1, sulfotransferase family, cytosolic, 2B, member 1 (Mus musculus).